2 reactions in ModelSEED biochemistry, ordered through shared intermediates.

1. H2O + Farnesyldiphosphate <=> PPi + Presilphiperfolan-8beta-ol
  (2E,6E)-farnesyl-diphosphate diphosphohydrolase (presilphiperfolan-8beta-ol-forming), rxn16472; EC 4.2.3.74
2. 2 O2 + Presilphiperfolan-8beta-ol => Botrydial
  RXN-10641.c, rxn20996

The MetaCyc pathway above is botrydial biosynthesis.
Classes: Sesquiterpenoid Biosynthesis; Terpenoid Biosynthesis; Secondary Metabolite Biosynthesis